Curated chemical-gene interactions, Comparative Toxicogenomics Database
Organism: Mus musculus

Effects on cell and tissue processes:
- [cyprodime co-treated with norbinaltorphimine] inhibits the reaction [the compound affects smooth muscle contraction], in Vas Deferens (PMID 24345467)
- the compound affects smooth muscle contraction, in Vas Deferens (PMID 24345467)
- naltrindole promotes the reaction [[cyprodime co-treated with norbinaltorphimine] inhibits the reaction [the compound affects smooth muscle contraction]], in Vas Deferens (PMID 24345467)

Compound: methyl 2-(3-ethyl-9-fluoro-7a-hydroxy-8-methoxy-1,2,3,4,6,7,7a,12,12a,12b-decahydroindolo(2,3-a)quinolizin-2-yl)-3-methoxyacrylate (MeSH C587452)
